# Adapalene (JAN/USP/INN)
KEGG drug D01112
Also called: Differin (TN)

Properties
Formula: C28H28O3
Exact mass: 412.2038
Mol weight: 412.52

Efficacy
Anti-acne, Retinoic acid receptor (RAR) agonist

Diseases
Acne vulgaris

Targets
NR1B3 (RARG)
NR1B2 (RARB)
NR2B3 (RXRG)
NR2B2 (RXRB)

Pathways of the targets
Th17 cell differentiation (hsa04659)

Class
Vitamin and mineral
DG01604  Retinol derivative

Classification
Anatomical Therapeutic Chemical (ATC) classification > D DERMATOLOGICALS > D10 ANTI-ACNE PREPARATIONS > D10A ANTI-ACNE PREPARATIONS FOR TOPICAL USE > D10AD Retinoids for topical use in acne > D10AD03 Adapalene
USP drug classification > Dermatological Agents > Acne and Rosacea Agents > Retinoids > Adapalene
Therapeutic category of drugs in Japan > 2  Agents affecting individual organs > 26  Epidermides > 269  Miscellaneous > 2699  Others
Drug groups > Vitamin and mineral > DG01604  Retinol derivative
Target-based classification of drugs > Nuclear receptors > Thyroid hormone like receptors > Retinoic acid receptor (RAR) > NR1B2 (RARB)
Target-based classification of drugs > Nuclear receptors > Thyroid hormone like receptors > Retinoic acid receptor (RAR) > NR1B3 (RARG)
Target-based classification of drugs > Nuclear receptors > Hepatocyte nuclear factor 4 like receptors > Retinoid X receptor (RXR) > NR2B2 (RXRB)
Target-based classification of drugs > Nuclear receptors > Hepatocyte nuclear factor 4 like receptors > Retinoid X receptor (RXR) > NR2B3 (RXRG)
Drugs listed in the Japanese Pharmacopoeia > Chemicals
New drug approvals in Japan [br08318.html] > Drugs with new active ingredients
Rx-to-OTC switch list in the USA [br08315.html]

Comment
Therapeutic category: 2699
ATC code: D10AD03
Product: D01112<JP/US>
Product (mixture): D10792<JP/US> D12969<US>

Cross-references
CAS: 106685-40-9
PubChem: 7848175
LigandBox: D01112
NIKKAJI: J399.566F
